Ortholog: NosR/NirI family transcriptional regulator, nitrous oxide reductase regulator
KEGG ortholog K19339
Symbol: nosR

[Functional classification]
  KEGG Orthology (KO) > Brite Hierarchies > Protein families: genetic information processing > Transcription factors
  Transcription factors > Prokaryotic type > Other transcription factors > Others

[Genes in model organisms]
  Pseudomonas aeruginosa PAO1: nosR

[Cross-references]
  COG: COG3901 COG0348

[References]
  Arai H et al. Transcriptional regulation of the nos genes for nitrous oxide reductase in Pseudomonas aeruginosa. Microbiology 149:29-36 (2003) doi:10.1099/mic.0.25936-0
  Cuypers H et al. NosR, a membrane-bound regulatory component necessary for expression of nitrous oxide reductase in denitrifying Pseudomonas stutzeri. J Bacteriol 174:5332-9 (1992) PMID:1644760
